NR1D1: pathway-derived functional interactions
Reactome functional interaction network. Organism: Homo sapiens.

- NR1D1 acts on and is inhibited (-) by [activation, inhibition, same reaction] PER1, PER2.
- NR1D1 acts on and is inhibited (-) by [activation, inhibition] NONO.
- NR1D1 inhibits (-) and is acted on by [activation, expression control, inhibition] EP300, RXRA.
- NR1D1 inhibits (-) and is acted on by [activation, inhibition, same complex, shared input] MED1.
- NR1D1 inhibits (-) and is acted on by [activation, inhibition, same reaction] BMAL1.
- NR1D1 inhibits (-) and is acted on by [activation, inhibition] ATF2, CARM1, CHD9, CREB1, CREBBP, CRTC1, CRTC2, CRTC3, HELZ2, MEF2C, MEF2D, NCOA1, NCOA2, NCOA6, NPAS2, NRIP1, PPARA, PPARGC1A, RAI1, RORA, RORB, RORC, SIRT1, SMARCD3, TBL1X, TBL1XR1, TGS1.
- NR1D1 is acted on by [activation, inhibition] CLOCK.
- NR1D1 is acted on by [expression control] BHLHE40, FOSL2, FOXA1, FOXA2, HNF4A, HNF4G, JUND, MAX, MYC, NRF1, PPARG, TCF7L2.
- NR1D1 is functionally linked, without direction, to [same complex, shared input] HDAC3, NCOR1, NCOR2.
- NR1D1 is functionally linked, without direction, to [same reaction] CRY1, CRY2, DELEC1, TIMELESS.